7,8-dihydroneopterin triphosphate biosynthesis in Saccharolobus islandicus (strain Y.G.57.14 / Yellowstone #1) (Sulfolobus islandicus)

Class: Cofactor biosynthesis

Sub-pathway: 7,8-dihydroneopterin triphosphate from GTP
Step 1 of 1: GTP cyclohydrolase 1, gene folE (YG5714_1855), UniProt C3N7B7, EC 3.5.4.16
  GTP + H2O = 7,8-dihydroneopterin 3'-triphosphate + formate + H(+) [RHEA:17473]
  Evidence for the pathway: by sequence model
